MNXR157650: Galactolipid galactosyltransferase(16:1(9Z)/16:1(9Z))

Reaction: 1,2-Diacyl-sn-glycerol(14:0/16:0) + Digalactosyl-diacylglycerol(n-C16 1) = 1,2-Diacyl-3-O-galactosyl-sn-glycerol(14:0/16:0) + 1,2-Diacyl-3-beta-D-galactosyl-sn-glycerol (n-C16 1)
Not balanced or not checked.
Compounds:
- 1,2-Diacyl-sn-glycerol(14:0/16:0) (MNXM1091498; biggM:12dgr140160)
- Digalactosyl-diacylglycerol(n-C16 1) (MNXM147087; biggM:dgdg161)
- 1,2-Diacyl-3-O-galactosyl-sn-glycerol(14:0/16:0) (MNXM1093362; biggM:mgdg140160)
- 1,2-Diacyl-3-beta-D-galactosyl-sn-glycerol (n-C16 1) (MNXM146469; biggM:mgdg161)

The same reaction in each source database:
- BiGG GGGT_HDE_HDE_1_h (Galactolipid galactosyltransferase(16:1(9Z)/16:1(9Z))): 1,2-Diacyl-sn-glycerol(14:0/16:0) + Digalactosyl-diacylglycerol(n-C16 1) = 1,2-Diacyl-3-O-galactosyl-sn-glycerol(14:0/16:0) + 1,2-Diacyl-3-beta-D-galactosyl-sn-glycerol (n-C16 1)
